POLR2J2 (Homo sapiens): relations recorded in Comparative Toxicogenomics Database
Pathway Commons computed the links between genes from records about chemicals. Many just mean that two genes share a chemical or a treatment in the cited papers.

POLR2J2 has its expression controlled by INS [PMID 28628672].
POLR2J2 is affected by 3-isobutyl-1-methyl-7H-xanthine [PMID 28628672]; 4,4'-sulfonyldiphenol [PMID 28628672]; Arsenic Trioxide [PMID 20458559]; Delta(9)-tetrahydrocannabinol [PMID 18454173]; antimonite [PMID 32076005]; arsenite(3-) [PMID 32076005]; avobenzone [PMID 31016361]; benzo[a]pyrene diol epoxide I [PMID 20018196]; bisphenol A [PMID 28628672]; bisphenol F [PMID 28628672]; butanal [PMID 26079696]; cobalt dichloride [PMID 19376846]; copper(II) sulfate [PMID 19549813]; dexamethasone [PMID 28628672]; disodium selenite [PMID 18175754]; hydralazine [PMID 17183730]; indometacin [PMID 28628672]; temozolomide [PMID 31758290]; valproic acid [PMID 17183730].